Pathway figure: Osteoglycin: An ECM Factor Regulating Fibrosis and Tumorigenesis
Paper: Osteoglycin: An ECM Factor Regulating Fibrosis and Tumorigenesis. Jiayida Nulali, et al. Biomolecules. 2022 Nov;12(11):1674. PMC9687868, F2
Automatic matches of the figure's words to Homo sapiens gene names (unchecked): OGN, CTNNB1, EGFR
Automatic matches of the figure's words to Mus musculus gene names (unchecked): Ogn, Ctnnb1, Egfr

Caption: OGN signaling in fibrosis. (1) OGN reduces cardiac fibroblast proliferation and TGFβ-mediated collagen production in age-related hearts. (2) MiR-22 overexpression induced cellular senescence and promoted the migratory activity of cardiac fibroblasts by targeting OGN in the aging heart. (3) Overexpressed miR-140 inhibits pulmonary fibrosis in interstitial lung disease via the Wnt signaling pathway by downregulating OGN. (4) OGN enhances myocardial fibrosis and reverses EMT/EndMT in a mouse model of myocarditis. (5) OGN regulates cardiac myofibroblast proliferation and migration in response to AngII by suppressing EGFR signaling.
